Estrogens
Mus musculus, Comparative Toxicogenomics Database, MeSH D004967

Estrogens results in increased expression of mRNA:
- Bap1, Park7, Usp27x, Usp50, Yod1 (PMID 33269387)
- Egfr, Erbb2 (PMID 14647453)
- Agt (PMID 22095930)
- Angpt4 (PMID 22821867)
- Bop1 (PMID 19996321)
- Esrra (PMID 12960079)
- Msx2 (PMID 17546050)
- Oxtr (PMID 9579693)
- Rrm2 (PMID 22403396)
- Xpo5 (PMID 20852728)

Estrogens results in decreased expression of mRNA:
- Otud3, Otud4, Otud7a, Tnfaip3, Usp13, Usp19, Usp20, Usp25, Usp37, Usp5, Usp8, Usp9x (PMID 33269387)
- Angptl4 (PMID 22350948)
- Ppara (PMID 25689681)
- Scx (PMID 19996321)

Estrogens deficiency results in increased expression of mRNA:
- Ccl2, Ccl5, Il1b (PMID 29175711)
- Acp5, Tnfrsf11a (PMID 31225646)

Estrogens deficiency results in decreased expression of mRNA:
- Esr1, Esr2 (PMID 31225646)
- Sod2, Sod3 (PMID 12816884)

Estrogens deficiency results in decreased expression of protein:
- Adipoq, Ins1 (PMID 25859628)

Estrogens deficiency results in decreased secretion of protein:
- Alpl, Bglap (PMID 30453296)

Estrogens results in increased expression of protein:
- Esr1 (PMID 25819109)
- Vegfa (PMID 15781664)

Estrogens deficiency results in increased secretion of protein:
- Ins1, Lep (PMID 29175711)

Estrogens deficiency results in increased expression of protein:
- Bglap (PMID 31225646)

Estrogens results in increased activity of protein:
- Casp3 (PMID 26593444)

Estrogens affects the expression of protein:
- Edn3 (PMID 14653120)

Estrogens results in increased activity of protein polymorphism:
- Esr2 (PMID 28013213)

Estrogens results in increased expression of:
- Esrra (PMID 15821111)

Estrogens affects the localization of protein:
- Oprm1 (PMID 12605406)

Estrogens results in decreased susceptibility to protein:
- Tgfb1 (PMID 21152098)

Interactions in context:
- azadirachtin inhibits the reaction [Estrogens deficiency results in increased expression of ACP5 mRNA] (PMID 31225646)
- [Progesterone co-treated with Estrogens] results in increased expression of ANGPT4 mRNA (PMID 22821867)
- [Progesterone co-treated with Estrogens] results in increased expression of ANGPTL1 mRNA (PMID 22350948)
- [Progesterone co-treated with Estrogens] results in decreased expression of ANGPTL3 mRNA (PMID 22350948)
- Progesterone inhibits the reaction [Estrogens results in decreased expression of ANGPTL4 mRNA] (PMID 22350948)
- [Progesterone co-treated with Estrogens] results in increased expression of ANGPTL6 mRNA (PMID 22350948)
- azadirachtin inhibits the reaction [Estrogens deficiency results in increased expression of BGLAP protein] (PMID 31225646)
- Vitamin K 3 inhibits the reaction [Estrogens deficiency results in decreased secretion of BGLAP protein] (PMID 30453296)
- Estrogens promotes the reaction [HCK protein binds to CBL protein] (PMID 10092522)
- [Tetrachlorodibenzodioxin co-treated with 2,4,5,2',4',5'-hexachlorobiphenyl co-treated with Diethylhexyl Phthalate co-treated with bisphenol A] inhibits the reaction [Estrogens deficiency results in increased expression of CCL2 mRNA] (PMID 29175711)
- CEBPB protein results in increased susceptibility to Estrogens (PMID 23097472)
- CYP19A1 protein results in increased chemical synthesis of Estrogens (PMID 14684609)
- azadirachtin inhibits the reaction [Estrogens deficiency results in decreased expression of ESR1 mRNA] (PMID 31225646)
- ESR1 affects the reaction [Estrogens affects the localization of OPRM1 protein] (PMID 12605406)
- ESR1 affects the reaction [Estrogens results in increased expression of OXTR mRNA] (PMID 9579693)
- Estrogens inhibits the reaction [tributyltin results in decreased expression of ESR1 protein] (PMID 25819109)
- Fulvestrant inhibits the reaction [Estrogens results in increased expression of ESR1 protein] (PMID 25819109)
- tributyltin inhibits the reaction [Estrogens results in increased expression of ESR1 protein] (PMID 25819109)
- azadirachtin inhibits the reaction [Estrogens deficiency results in decreased expression of ESR2 mRNA] (PMID 31225646)
- Fulvestrant inhibits the reaction [Estrogens results in increased activity of ESR2 protein polymorphism] (PMID 28013213)
- Drugs, Chinese Herbal inhibits the reaction [Estrogens results in increased expression of FOS] (PMID 14758024)
- Estrogens inhibits the reaction [perfluorooctane sulfonic acid results in decreased expression of FSHB protein] (PMID 26358002)
- Estrogens inhibits the reaction [perfluorooctane sulfonic acid results in decreased expression of GNRH1 protein] (PMID 26358002)
- IGF1 protein affects the susceptibility to [Progesterone co-treated with Estrogens] (PMID 18562952)
- IGF1 protein inhibits the reaction [[Progesterone co-treated with Estrogens] results in increased expression of IGFBP3 mRNA] (PMID 18562952)
- IGF1 protein inhibits the reaction [[Progesterone co-treated with Estrogens] results in increased expression of RBP1 mRNA] (PMID 18562952)
- IGF1 protein inhibits the reaction [[Progesterone co-treated with Estrogens] results in increased expression of TGFB1 mRNA] (PMID 18562952)
- IGF1 protein inhibits the reaction [[Progesterone co-treated with Estrogens] results in increased expression of TRP53 mRNA] (PMID 18562952)
- [Progesterone co-treated with Estrogens] results in increased expression of IGFBP3 mRNA (PMID 18562952)
- Estrogens inhibits the reaction [Lipopolysaccharides results in increased expression of IL18 mRNA] (PMID 17850464)
- [Fulvestrant co-treated with Mifepristone] inhibits the reaction [[Progesterone co-treated with Estrogens] inhibits the reaction [Lipopolysaccharides results in increased expression of IL18 mRNA]] (PMID 17850464)
- [Progesterone co-treated with Estrogens] inhibits the reaction [Lipopolysaccharides results in increased expression of IL18 mRNA] (PMID 17850464)
- Drugs, Chinese Herbal inhibits the reaction [Estrogens results in increased expression of IL1A] (PMID 14758024)
- Estrogens inhibits the reaction [Diethylnitrosamine results in increased expression of IL6 protein] (PMID 18093689)
- Arsenic Trioxide promotes the reaction [Estrogens deficiency inhibits the reaction [Glucose results in increased secretion of INS1 protein]] (PMID 25859628)
- Estradiol inhibits the reaction [[Arsenic Trioxide co-treated with Estrogens deficiency] inhibits the reaction [INS1 protein results in decreased abundance of Blood Glucose]] (PMID 25859628)
- Estradiol inhibits the reaction [Arsenic Trioxide promotes the reaction [Estrogens deficiency inhibits the reaction [Glucose results in increased secretion of INS1 protein]]] (PMID 25859628)
- Estradiol inhibits the reaction [[Estrogens deficiency co-treated with Arsenic Trioxide] results in increased expression of INS1 protein] (PMID 25859628)
- Estradiol inhibits the reaction [Estrogens deficiency inhibits the reaction [Glucose results in increased secretion of INS1 protein]] (PMID 25859628)
- Estradiol inhibits the reaction [Estrogens deficiency results in decreased expression of INS1 protein] (PMID 25859628)
- [Estrogens deficiency co-treated with Arsenic Trioxide] inhibits the reaction [INS1 protein results in decreased abundance of Blood Glucose] (PMID 25859628)
- [Estrogens deficiency co-treated with Arsenic Trioxide] results in increased expression of INS1 protein (PMID 25859628)
- Estrogens deficiency inhibits the reaction [Glucose results in increased secretion of INS1 protein] (PMID 25859628)
- [Tetrachlorodibenzodioxin co-treated with 2,4,5,2',4',5'-hexachlorobiphenyl co-treated with Diethylhexyl Phthalate co-treated with bisphenol A] inhibits the reaction [Estrogens deficiency results in increased secretion of INS1 protein] (PMID 29175711)
- Estrogens inhibits the reaction [perfluorooctane sulfonic acid results in decreased expression of KISS1 mRNA] (PMID 26358002)
- Estrogens inhibits the reaction [perfluorooctane sulfonic acid results in decreased expression of LHB protein] (PMID 26358002)
- Estrogens inhibits the reaction [Progesterone results in increased expression of LPAR3 mRNA] (PMID 16815476)
- Estrogens promotes the reaction [sodium arsenite results in increased phosphorylation of MAPK1 protein] (PMID 26631322)
- SOCS3 mutant form inhibits the reaction [Estrogens promotes the reaction [sodium arsenite results in increased phosphorylation of MAPK1 protein]] (PMID 26631322)
- Estrogens promotes the reaction [sodium arsenite results in increased phosphorylation of MAPK3 protein] (PMID 26631322)
- SOCS3 mutant form inhibits the reaction [Estrogens promotes the reaction [sodium arsenite results in increased phosphorylation of MAPK3 protein]] (PMID 26631322)
- [Estrogens co-treated with Progesterone] results in increased expression of MSX2 mRNA (PMID 17546050)
- Estrogens inhibits the reaction [Dexamethasone affects the localization of NR3C1 protein] (PMID 15909120)
- Estrogens inhibits the reaction [Progesterone results in increased expression of PRSS28 protein] (PMID 15349836)
- Estrogens inhibits the reaction [Progesterone results in increased expression of PRSS29 protein] (PMID 15349836)
- [Progesterone co-treated with Estrogens] results in increased expression of RBP1 mRNA (PMID 18562952)
- Estrogens inhibits the reaction [Progesterone results in increased expression of RRM2 mRNA] (PMID 22403396)
- SOCS3 mutant form inhibits the reaction [Estrogens inhibits the reaction [sodium arsenite results in increased phosphorylation of STAT3 protein]] (PMID 26631322)
- SOCS3 mutant form inhibits the reaction [Estrogens promotes the reaction [sodium arsenite results in increased expression of SQSTM1 protein]] (PMID 26631322)
- Estrogens inhibits the reaction [Estrogens deficiency results in decreased expression of SOD2 mRNA] (PMID 12816884)
- Estrogens inhibits the reaction [Estrogens deficiency results in decreased expression of SOD3 mRNA] (PMID 12816884)
- Estrogens inhibits the reaction [Silicon Dioxide results in increased expression of SPP1 protein] (PMID 26955063)
- Estrogens promotes the reaction [sodium arsenite results in increased expression of SQSTM1 protein] (PMID 26631322)
- Estrogens inhibits the reaction [sodium arsenite results in increased phosphorylation of STAT3 protein] (PMID 26631322)
- [Progesterone co-treated with Estrogens] results in increased expression of TGFB1 mRNA (PMID 18562952)
- Drugs, Chinese Herbal inhibits the reaction [Estrogens results in increased expression of TNF] (PMID 14758024)
- Estrogens inhibits the reaction [Lipopolysaccharides results in increased expression of TNF mRNA] (PMID 17850464)
- Estrogens inhibits the reaction [Lipopolysaccharides results in increased expression of TNF protein] (PMID 17850464)
- Fulvestrant inhibits the reaction [Estrogens inhibits the reaction [Lipopolysaccharides results in increased expression of TNF mRNA]] (PMID 17850464)
- Fulvestrant inhibits the reaction [Estrogens inhibits the reaction [Lipopolysaccharides results in increased expression of TNF protein]] (PMID 17850464)
- azadirachtin inhibits the reaction [Estrogens deficiency results in increased expression of TNFRSF11A mRNA] (PMID 31225646)
- [Progesterone co-treated with Estrogens] results in increased expression of TRP53 mRNA (PMID 18562952)

Effects on cell and tissue processes:
- Estrogens results in decreased apoptotic process, in Brain, Stem Cells (PMID 19025772)
- Estrogens results in increased apoptotic process, in Colon, Cells, Cultured (PMID 26593444)
- Estrogens promotes the reaction [sodium arsenite results in increased autophagosome assembly], in Kidney, Cell Line (PMID 26631322)
- azadirachtin inhibits the reaction [Estrogens deficiency results in decreased bone morphogenesis], in Femur, Cancellous Bone (PMID 31225646)
- azadirachtin inhibits the reaction [Estrogens deficiency results in decreased bone morphogenesis], in Femur, Cortical Bone (PMID 31225646)
- Estrogens deficiency results in decreased bone morphogenesis, in Femur, Cancellous Bone (PMID 31225646)
- Estrogens deficiency results in decreased bone morphogenesis, in Femur, Cortical Bone (PMID 31225646)
- Estrogens deficiency results in decreased calcium ion homeostasis, in Plasma (PMID 30453296)
- Estrogens deficiency results in decreased calcium ion homeostasis, in Urine (PMID 30453296)
- [Estrogens deficiency results in decreased calcium ion homeostasis] which results in increased abundance of Calcium, in Plasma (PMID 30453296)
- [Estrogens deficiency results in decreased calcium ion homeostasis] which results in increased abundance of Calcium, in Urine (PMID 30453296)
- Vitamin K 3 promotes the reaction [Estrogens deficiency results in decreased calcium ion homeostasis], in Urine (PMID 30453296)
- Vitamin K 3 promotes the reaction [[Estrogens deficiency results in decreased calcium ion homeostasis] which results in increased abundance of Calcium], in Urine (PMID 30453296)
- Estrogens results in decreased cell population proliferation, in Colon, Cells, Cultured (PMID 26593444)
- Estrogens results in increased cell population proliferation, in Fibroblasts, Cell Line (PMID 2936615)
- Estrogens results in increased cell population proliferation, in Brain, Stem Cells (PMID 19025772)
- Fulvestrant inhibits the reaction [Estrogens results in decreased cell population proliferation], in Colon, Cells, Cultured (PMID 26593444)
- Tamoxifen inhibits the reaction [Estrogens results in increased cell population proliferation], in Fibroblasts, Cell Line (PMID 2936615)
- Estrogens deficiency results in decreased cholesterol homeostasis, in Plasma (PMID 30453296)
- [Estrogens deficiency results in decreased cholesterol homeostasis] which results in increased abundance of Cholesterol, in Plasma (PMID 30453296)
- Vitamin K 3 promotes the reaction [Estrogens deficiency results in decreased cholesterol homeostasis], in Plasma (PMID 30453296)
- Vitamin K 3 promotes the reaction [[Estrogens deficiency results in decreased cholesterol homeostasis] which results in increased abundance of Cholesterol], in Plasma (PMID 30453296)
- Estrogens deficiency results in decreased creatinine metabolic process, in Plasma (PMID 30453296)
- [Estrogens deficiency results in decreased creatinine metabolic process] which results in increased abundance of Creatinine, in Plasma (PMID 30453296)
- [cyanoginosin LR affects estrogen metabolic process] which results in decreased abundance of Estrogens, in Serum (PMID 36206955)
- diacerein inhibits the reaction [[Letrozole affects estrogen metabolic process] which results in decreased abundance of Estrogens], in Serum (PMID 37030623)
- [Diethylhexyl Phthalate affects estrogen metabolic process] which results in decreased abundance of Estrogens, in Serum (PMID 26630026)
- [Glyphosate affects estrogen metabolic process] which results in increased abundance of Estrogens, in Serum (PMID 30245445)
- [Letrozole affects estrogen metabolic process] which results in decreased abundance of Estrogens, in Serum (PMID 37030623)
- [Estrogens deficiency results in increased susceptibility to [Dietary Fats co-treated with Dietary Sucrose]] which results in decreased fatty acid homeostasis, in Serum (PMID 29175711)
- [[Estrogens deficiency results in increased susceptibility to [Dietary Fats co-treated with Dietary Sucrose]] which results in decreased fatty acid homeostasis] which results in increased abundance of Fatty Acids, Nonesterified, in Serum (PMID 29175711)
- Arsenic Trioxide promotes the reaction [Estrogens deficiency results in decreased glucose homeostasis], in Plasma (PMID 25859628)
- Estradiol inhibits the reaction [Arsenic Trioxide promotes the reaction [Estrogens deficiency results in decreased glucose homeostasis]], in Plasma (PMID 25859628)
- Estradiol inhibits the reaction [Estrogens deficiency results in decreased glucose homeostasis], in Plasma (PMID 25859628)
- Estrogens deficiency results in decreased glucose homeostasis, in Plasma (PMID 25859628, 30453296)
- Estrogens deficiency results in decreased glucose homeostasis, in Urine (PMID 30453296)
- [Estrogens deficiency results in decreased glucose homeostasis] which results in increased abundance of Glucose, in Plasma (PMID 30453296)
- [Estrogens deficiency results in decreased glucose homeostasis] which results in increased abundance of Glucose, in Urine (PMID 30453296)
- Estrogens inhibits the reaction [tributyltin results in increased lipid biosynthetic process], in 3T3-L1 Cells (PMID 25819109)
- Estrogens results in decreased lipid biosynthetic process, in 3T3-L1 Cells (PMID 25819109)
- Fulvestrant promotes the reaction [Estrogens results in decreased lipid biosynthetic process], in 3T3-L1 Cells (PMID 25819109)
- azadirachtin inhibits the reaction [Estrogens deficiency results in increased negative regulation of alkaline phosphatase activity], in Osteoblasts (PMID 31225646)
- Estrogens deficiency results in increased negative regulation of alkaline phosphatase activity, in Osteoblasts (PMID 31225646)
- azadirachtin inhibits the reaction [Estrogens deficiency results in increased negative regulation of bone mineralization], in Osteoblasts (PMID 31225646)
- Estrogens deficiency results in increased negative regulation of bone mineralization, in Skeleton (PMID 30453296)
- Estrogens deficiency results in increased negative regulation of bone mineralization, in Osteoblasts (PMID 31225646)
- Vitamin K 3 inhibits the reaction [Estrogens deficiency results in increased negative regulation of bone mineralization], in Body Regions (PMID 30453296)
- Estrogens deficiency results in increased negative regulation of estrogen secretion, in Plasma (PMID 30453296)
- Estrogens results in increased negative regulation of mitotic cell cycle, in Colon, Cells, Cultured (PMID 26593444)
- Estrogens deficiency results in increased negative regulation of progesterone secretion, in Plasma (PMID 30453296)
- Estrogens deficiency results in decreased phosphate ion homeostasis, in Urine (PMID 30453296)
- [Estrogens deficiency results in decreased phosphate ion homeostasis] which results in increased abundance of Phosphates, in Urine (PMID 30453296)
- Vitamin K 3 promotes the reaction [Estrogens deficiency results in decreased phosphate ion homeostasis], in Urine (PMID 30453296)
- Vitamin K 3 promotes the reaction [[Estrogens deficiency results in decreased phosphate ion homeostasis] which results in increased abundance of Phosphates], in Urine (PMID 30453296)
- Estrogens deficiency results in increased positive regulation of adipose tissue development, in Body Regions (PMID 30453296)
- [Estrogens deficiency results in increased susceptibility to [Dietary Fats co-treated with Dietary Sucrose]] which results in increased positive regulation of adipose tissue development, in Intra-Abdominal Fat (PMID 29175711)
- [Estrogens deficiency results in increased susceptibility to [Dietary Fats co-treated with Dietary Sucrose]] which results in increased positive regulation of adipose tissue development, in Subcutaneous Fat (PMID 29175711)
- Vitamin K 3 inhibits the reaction [Estrogens deficiency results in increased positive regulation of adipose tissue development], in Body Regions (PMID 30453296)
- Betulinic Acid inhibits the reaction [Estrogens deficiency affects positive regulation of bone resorption], in Serum (PMID 24463094)
- [Dietary Fats co-treated with Estrogens deficiency] results in increased positive regulation of bone resorption, in Cancellous Bone (PMID 34619157)
- Dietary Fats inhibits the reaction [tributyltin inhibits the reaction [Estrogens deficiency results in increased positive regulation of bone resorption]], in Cancellous Bone (PMID 34619157)
- Estrogens deficiency affects positive regulation of bone resorption, in Serum (PMID 24463094)
- Estrogens deficiency results in increased positive regulation of bone resorption, in Skeleton (PMID 30453296)
- Estrogens deficiency results in increased positive regulation of bone resorption, in Cancellous Bone (PMID 34619157)
- [Estrogens deficiency results in increased positive regulation of bone resorption] which results in increased secretion of ACP5 protein, in Serum (PMID 30453296)
- [Estrogens deficiency results in increased positive regulation of bone resorption] which results in increased secretion of deoxypyridinoline, in Urine (PMID 30453296)
- tributyltin inhibits the reaction [Estrogens deficiency results in increased positive regulation of bone resorption], in Cancellous Bone (PMID 34619157)
- tributyltin promotes the reaction [[Dietary Fats co-treated with Estrogens deficiency] results in increased positive regulation of bone resorption], in Cortical Bone (PMID 34619157)
- Vitamin K 3 inhibits the reaction [Estrogens deficiency results in increased positive regulation of bone resorption], in Skeleton (PMID 30453296)
- Vitamin K 3 inhibits the reaction [[Estrogens deficiency results in increased positive regulation of bone resorption] which results in increased secretion of deoxypyridinoline], in Urine (PMID 30453296)
- Arsenic Trioxide promotes the reaction [Estrogens deficiency results in decreased positive regulation of insulin secretion involved in cellular response to glucose stimulus], in Islets of Langerhans, Cells, Cultured (PMID 25859628)
- Estradiol inhibits the reaction [Arsenic Trioxide promotes the reaction [Estrogens deficiency results in decreased positive regulation of insulin secretion involved in cellular response to glucose stimulus]], in Islets of Langerhans, Cells, Cultured (PMID 25859628)
- Estradiol inhibits the reaction [Estrogens deficiency results in decreased positive regulation of insulin secretion involved in cellular response to glucose stimulus], in Islets of Langerhans, Cells, Cultured (PMID 25859628)
- Estrogens deficiency results in decreased positive regulation of insulin secretion involved in cellular response to glucose stimulus, in Islets of Langerhans, Cells, Cultured (PMID 25859628)
- Estrogens deficiency results in increased positive regulation of multicellular organism growth, in Body Regions (PMID 34619157)
- tributyltin inhibits the reaction [Estrogens deficiency results in increased positive regulation of multicellular organism growth], in Body Regions (PMID 34619157)
- azadirachtin inhibits the reaction [Estrogens deficiency results in increased positive regulation of osteoclast differentiation], in Osteoblasts (PMID 31225646)
- Estrogens deficiency results in increased positive regulation of osteoclast differentiation, in Osteoblasts (PMID 31225646)
- Estrogens results in decreased protein K48-linked ubiquitination, in Spinal Cord (PMID 33269387)
- Estradiol inhibits the reaction [Estrogens deficiency affects regulation of glycogen metabolic process], in Liver (PMID 25859628)
- Estrogens deficiency affects regulation of glycogen metabolic process, in Liver (PMID 25859628)
- Estrogens deficiency results in decreased response to glucose, in Blood (PMID 29175711)
- [Tetrachlorodibenzodioxin co-treated with 2,4,5,2',4',5'-hexachlorobiphenyl co-treated with Diethylhexyl Phthalate co-treated with bisphenol A] inhibits the reaction [Estrogens deficiency results in decreased response to glucose], in Blood (PMID 29175711)
- Estrogens deficiency results in decreased triglyceride homeostasis, in Plasma (PMID 30453296)
- [Estrogens deficiency results in decreased triglyceride homeostasis] which results in increased abundance of Triglycerides, in Plasma (PMID 30453296)
- Vitamin K 3 promotes the reaction [Estrogens deficiency results in decreased triglyceride homeostasis], in Plasma (PMID 30453296)
- Vitamin K 3 promotes the reaction [[Estrogens deficiency results in decreased triglyceride homeostasis] which results in increased abundance of Triglycerides], in Plasma (PMID 30453296)
- Estrogens deficiency results in decreased urate metabolic process, in Plasma (PMID 30453296)
- [Estrogens deficiency results in decreased urate metabolic process] which results in increased abundance of Urea, in Plasma (PMID 30453296)
- Estrogens deficiency affects uterus morphogenesis, in Uterus (PMID 30453296)
